MNXR182572: Deoxycytidine kinase

Reaction: H(+) (MNXM1) + dCMP (MNXM266) + ADP (MNXM40333) = dGTP (MNXM344) + 2'-deoxycytidine (MNXM704)
Mass and charge balanced.
Compounds:
- H(+) (MNXM1; mnx:PROTON), H, charge 1, SMILES [H+]
- dCMP (MNXM266; chebi:57566), C9H12N3O7P, charge -2, SMILES NC1=NC(=O)N([C@H]2C[C@H](O)[C@@H](COP(=O)([O-])[O-])O2)C=C1
- ADP (MNXM40333; chebi:456216), C10H12N5O10P2, charge -3, SMILES NC1=NC=NC2=C1N=CN2[C@@H]1O[C@H](COP(=O)([O-])OP(=O)([O-])[O-])[C@@H](O)[C@H]1O
- dGTP (MNXM344; chebi:61429), C10H12N5O13P3, charge -4, SMILES NC1=NC2=C(N=CN2[C@H]2C[C@H](O)[C@@H](COP(=O)([O-])OP(=O)([O-])OP(=O)([O-])[O-])O2)C(=O)N1
- 2'-deoxycytidine (MNXM704; chebi:15698), C9H13N3O4, charge 0, SMILES NC1=NC(=O)N([C@H]2C[C@H](O)[C@@H](CO)O2)C=C1
EC numbers: 2.7.1.74 (deoxycytidine kinase)

The same reaction in each source database:
- ModelSEED rxn38867 (Deoxycytidine kinase; DEOXYCYTIDINE-KINASE-RXN.c.chlamyexp.ADP_DGTP): dGTP + Deoxycytidine = ADP + H+ + dCMP
